COL23A1: pathway-derived functional interactions
Reactome functional interaction network. Organism: Homo sapiens.

COL23A1 is acted on by [catalysis] CRTAP, FURIN, P3H1, PPIB.
COL23A1 is functionally linked, without direction, to [same complex, shared input] ITGA2, ITGB1, SERPINH1.